1-cyclohexylethylamine
Mus musculus, Comparative Toxicogenomics Database, MeSH C080149

Interactions in context:
- 1-cyclohexylethylamine binds to and results in increased activity of AHR protein (PMID 11790108)
